MNXR186465: reaction in the MetaNetX namespace

Reaction: 3-[(2R)-3,5-dioxo-4-[(2E.4S,6S,8E,10E,12E)-4,6,12-trimethyltetradeca-2,8,10,12-tetraenoyl]pyrrolidin-2-yl]-2-hydroxy-2-methylpropanoate (MNXM1106919) + diphosphate (MNXM11) + AMP (MNXM728294) + ACP (MNXM740696) = CPD-18282 (MNXM163968) + 4-hydroxy-4-methyl-L-glutamic acid (MNXM37499) + ATP (MNXM3)
Not balanced or not checked.
Compounds:
- 3-[(2R)-3,5-dioxo-4-[(2E.4S,6S,8E,10E,12E)-4,6,12-trimethyltetradeca-2,8,10,12-tetraenoyl]pyrrolidin-2-yl]-2-hydroxy-2-methylpropanoate (MNXM1106919; seedM:cpd35608), C25H33NO6, charge -2, SMILES C/C=C(C)/C=C/C=C/C[C@H](C)C[C@H](C)/C=C/C(=O)C1=C([O-])[C@@H](CC(C)(O)C(=O)[O-])NC1=O
- diphosphate (MNXM11; chebi:33019), HO7P2, charge -3, SMILES [H]OP(=O)([O-])OP(=O)([O-])[O-]
- AMP (MNXM728294; chebi:456215), C10H12N5O7P, charge -2, SMILES NC1=NC=NC2=C1N=CN2[C@@H]1O[C@H](COP(=O)([O-])[O-])[C@@H](O)[C@H]1O
- ACP (MNXM740696; seedM:cpd11493)
- CPD-18282 (MNXM163968; seedM:cpd37045), C33H52N3O10PS*2, charge 0, SMILES [*][NH2+][C@@H](COP(=O)([O-])OCC(C)(C)[C@@H](O)C(=O)NCCC(=O)NCCSC(=O)CC(=O)/C=C/[C@@H](C)C[C@@H](C)C/C=C/C=C/C(C)=C/C)C([*])=O
- 4-hydroxy-4-methyl-L-glutamic acid (MNXM37499; chebi:194201), C6H11NO5, charge 0, SMILES CC(O)(C[C@H](N)C(=O)O)C(=O)O
- ATP (MNXM3; chebi:30616), C10H12N5O13P3, charge -4, SMILES NC1=NC=NC2=C1N=CN2[C@@H]1O[C@H](COP(=O)([O-])OP(=O)([O-])OP(=O)([O-])[O-])[C@@H](O)[C@H]1O

The same reaction in each source database:
- ModelSEED rxn45722: ATP + (2S,4S)-4-amino-2-hydroxy-2-methylpentanedioic acid + CPD-18282 = PPi + AMP + H+ + ACP + 3-[(2R)-3,5-dioxo-4-[(2E.4S,6S,8E,10E,12E)-4,6,12-trimethyltetradeca-2,8,10,12-tetraenoyl]pyrrolidin-2-yl]-2-hydroxy-2-methylpropanoate
